Grixazone B (cpd31358) in ModelSEED biochemistry

formula C18H13N3O7S, charge -2, mass 417.0631; SMILES CC(=O)N[C@@H](CSc1c2nc3cc(C(=O)[O-])ccc3oc-2cc(=O)c1N)C(=O)[O-]; InChIKey KUPQDUIOULXTJZ-JTQLQIEISA-L

Synonyms: 1-[[2-(acetylamino)-2-carboxyethyl]thio]-2-amino-3-oxo-8-carboxyl-3H-phenoxiazine; 1-{[(2R)-2-acetamido-2-carboxylatoethyl]sulfanyl}-2-amino-3-oxo-3H-phenoxazine-8-carboxylate; grixazone B dianion

KEGG C20799; MetaCyc CPD-14875; ChEBI 73483

Formed in:
- 2 O2 + H+ + Acetylcysteine + 2 3,4-AHBA => 4 H2O + CO2 + Grixazone B (rxn40454, EC 1.10.3.15)
- H2O + NAD + 1-[[2-(acetylamino)-2-carboxyethyl]thio]-2-amino-3-oxo-8-formyl-3H-phenoxiazine => NADH + 2 H+ + Grixazone B (rxn42185)